glycine cleavage complex
Organism: Saccharomyces cerevisiae S288C
Source: CYC2008 curated catalogue

Subunits:
- GCV1
- GCV2
- GCV3
- LPD1

Method: Traceable author statement
References: PMID 10187845